HGF
Type: protein
Organism: Homo sapiens
Identifier: P14210
Protein name: Hepatocyte growth factor

Curated causal relations that act on it:
F11 (Coagulation factor XI) up-regulates the activity of HGF by cleavage at Arg424 (KNMEDLHrHIFWEPD), Arg494 (CAKTKQLrVVNGIPT).
  Evidence (PMID 12372819; in vitro): the ability of plasma kallikrein and FXIa to activate pro-HGF in vitro raises the possibility that mediators of inflammation and blood coagulation may also regulate processes that involve the HGF/c-Met pathway, such as tissue repair and angiogenesis.Unlike other known activators, both FXIa and kallikrein processed pro-HGF by cleavage at two sites. Using N-terminal sequencing they were identified as the normal cleavage site Arg(494)-Val(495) and the novel site Arg(424)-His(425) located in the K4 domain of the alpha-chain.

KLKB1 (Plasma kallikrein) up-regulates the activity of HGF by cleavage at Arg424 (KNMEDLHrHIFWEPD), Arg494 (CAKTKQLrVVNGIPT).
  Evidence (PMID 12372819; in vitro): the ability of plasma kallikrein and FXIa to activate pro-HGF in vitro raises the possibility that mediators of inflammation and blood coagulation may also regulate processes that involve the HGF/c-Met pathway, such as tissue repair and angiogenesis.Unlike other known activators, both FXIa and kallikrein processed pro-HGF by cleavage at two sites. Using N-terminal sequencing they were identified as the normal cleavage site Arg(494)-Val(495) and the novel site Arg(424)-His(425) located in the K4 domain of the alpha-chain.

SP1 (Transcription factor Sp1) increases the expression of HGF by transcriptional regulation.
  Evidence (PMID 9223667; Mus musculus): Furthermore, in transient cotransfection assays, overexpression of Sp1 and/or Sp3 stimulated HGF promoter activity independently and additively through binding to the Sp1 binding site in the HGF gene promoter region.
  Evidence (PMID 37973952; Homo sapiens, hepatoma cell): The elevated expression of eEF1A1 resulted in its binding to SP1, which in turn drove the binding of SP1 to its target HGF gene promoter to increase its transcription.

SP3 (Transcription factor Sp3) increases the expression of HGF by transcriptional regulation.
  Evidence (PMID 9223667; Mus musculus): Furthermore, in transient cotransfection assays, overexpression of Sp1 and/or Sp3 stimulated HGF promoter activity independently and additively through binding to the Sp1 binding site in the HGF gene promoter region.

STAT3 (Signal transducer and activator of transcription 3) increases the expression of HGF by transcriptional regulation.
  Evidence (PMID 11278729; Mus musculus): Coexpression of activated c-Src and Stat3 synergistically induced strong HGF promoter activity in SP1 cells

TMPRSS2 (Transmembrane protease serine 2) increases the expression of HGF by transcriptional regulation.
  Evidence (PMID 25122198; Homo sapiens): we identified pro-hepatocyte growth factor (HGF) as a TMPRSS2 substrate and confirmed that HGF and it's cognate receptor c-Met are activated in prostate cancers expressing TMPRSS2, a finding that also associated with the acquisition of a pro-invasive mesenchymal gene expression program.

TWIST1 (Twist-related protein 1) increases the expression of HGF by transcriptional regulation (indirect).
  Evidence (PMID 20646316; Homo sapiens, GBM-8401 cell): Individual genes upregulated by TWIST1 known to promote EMT and/or GBM invasion included SNAI2, MMP2, HGF, FAP and FN1.